# snRNP-free U1A (SF-A) complex

Organism: Homo sapiens
Source: CORUM
Purification: pull down
Reference: PMID 16373496

The formation of mRNAs in the nuclei of eukaryotic cells involves several co- and post-transcriptional processing events, including 5' end capping, RNA splicing, and 3' end formation. The SF-A complex was found to be involved in cleavage of the mRNA precursor, an essential step of the 3' end formation process.

Subunits (4):
- DDX5 (DEAD-box helicase 5): Probable ATP-dependent RNA helicase DDX5
- SNRPA (small nuclear ribonucleoprotein polypeptide A): U1 small nuclear ribonucleoprotein A
- SFPQ (splicing factor proline and glutamine rich): Splicing factor, proline- and glutamine-rich
- NONO (non-POU domain containing octamer binding): Non-POU domain-containing octamer-binding protein

Functions: RNA binding; nucleus; RNA 3'-end processing; mRNA 3'-end processing
